Category: cis-golgi network
Organism: Homo sapiens
Source: Ramilowski location, location

Members (6):
- B3GAT3, DDHD2, RAB33B, SCYL1, TBC1D14, WHAMM